Pathway figure: TGFB signaling pathway
Paper: Key oncogenic signaling pathways affecting tumor-infiltrating lymphocytes infiltration in hepatocellular carcinoma: basic principles and recent advances. Xiang Wang, et al. Front Immunol. 2024;15(NA). PMC10902128, F4
Text mining of the figure suggests these Homo sapiens genes: BCR, FADD, TRADD, TRAF2, SMAD2, SMAD3, SMAD4, APC, CAT, CD4

Caption: TGF-β signaling pathway. The TGF-β ligand family binds to type II and type I receptors on the cell membrane to form complexes. Phosphorylated type II receptors activate type I receptors to recruit and activate downstream SMAD2/3 proteins. SMAD4 interacts with SMAD2/3 proteins to form complexes, thereby inducing Smad proteins to aggregate in the nucleus. Transcriptional regulation as a transcription factor. TGF-β induces Tregs cell differentiation and promotes tumor progression. Inhibition of CD8+ T cells, CD4+ T cells, NK cells, DC infiltration. JAK-STAT signaling pathway. Cytokine binds to cell membrane surface receptor to activate JAK (Janus kinase) which activates the receptor, activated JAK binds and phosphorylates STAT protein, phosphorylated STAT protein forms a dimer, enters the nucleus and binds to DNA to regulate gene transcription. JAK-STAT signaling pathway induces Tregs differentiation, inhibits CD8+ T cell aggregation, affects sentence realization and cell transformation into M2 macrophages, and also promotes the survival of NK cells and DCs. Wnt/β-Catenin Signaling pathway. The Wnt protein binds to the Frizzled receptor on the cell membrane surface to form the Wnt-Frizzled complex. The activated Frizzled receptor interacts with the LRP to further activate the downstream signaling molecules. β-Catenin interacts with the complex and degrades and releases β-catenin, and the activated signaling molecule inhibits the activity of GSK-3β enzyme and prevents its phosphorylation of β-catenin, thereby stabilizing β-catenin. After the stable accumulation of β-Catenin enters the nucleus, it binds to the TCF/LEF transcription factor family and initiates the transcription of downstream target genes. Wnt/β-Catenin can inhibit the infiltration of CD8+ T cells and DCs, promote the differentiation of macrophages into M2 type and the infiltration of Tregs, and promote the development of tumors. NF - κB signaling pathway. Toll-like receptor (TLR), TCR, B cell receptor (BCR), tumor necrosis factor receptor (TNFR), and IL-1R stimulate NF-κB signaling. TNFR activation triggers TRADD aggregation, and TRAF2 interacts with protein kinase RIP1. RIP1 ubiquitinates and recruits NEMO. IκB is phosphorylated by the IKK complex, which labels iκbα by phosphorylation and subsequently degrades NF-κB (p50-p65) via a ubiquitin-dependent pathway and is transported to the nucleus. Inactivation of NF-κB signaling pathway can promote tumor progression and affect CD8+ T cells, and normal activation can promote the activation of CD8+ T cells and DCs. Overactivation increases the number of MDCS and also affects the transformation of macrophages from M2 phenotype to M1 phenotype
